Participants:
- taxifolin: CHEBI:38747; formula C15H12O7, charge 0; SMILES O=C1c2c(O)cc(O)cc2OC(c2ccc(O)c(O)c2)C1O
- S-adenosyl-L-methionine [S-adenosyl-L-methionine zwitterion]: CHEBI:59789; formula C15H23N6O5S, charge 1; SMILES C[S+](CC[C@H]([NH3+])C(=O)[O-])C[C@H]1O[C@@H](n2cnc3c(N)ncnc32)[C@H](O)[C@@H]1O
- taxifolin 4'-methyl ether: CHEBI:193113; formula C16H14O7, charge 0; SMILES COc1ccc(C2Oc3cc(O)cc(O)c3C(=O)C2O)cc1O
- S-adenosyl-L-homocysteine [S-adenosyl-L-homocysteine zwitterion]: CHEBI:57856; formula C14H20N6O5S, charge 0; SMILES Nc1ncnc2c1ncn2[C@@H]1O[C@H](CSCC[C@H]([NH3+])C(=O)[O-])[C@@H](O)[C@H]1O
- H(+) [hydron]: CHEBI:15378; formula H, charge 1; SMILES [H+]
Reaction SMILES (left to right): O=C1C2=C(/C=C(O)\C=C/2O)OC(C2=CC=C(O)C(O)=C2)C1O.C[S+](CC[C@H]([NH3+])C(=O)[O-])C[C@H]1O[C@@H](N2C=NC3=C2N=CN=C3N)[C@H](O)[C@@H]1O>>COC1=CC=C(C2OC3=C(C(=O)C2O)/C(O)=C\C(O)=C/3)C=C1O.NC1=NC=NC2=C1N=CN2[C@@H]1O[C@H](CSCC[C@H]([NH3+])C(=O)[O-])[C@@H](O)[C@H]1O.[H+]
Status: approved, chemically balanced.

Enzymes curated in Swiss-Prot (1 proteins, 1 organisms):
- Mentha piperita (Peppermint) (Mentha aquatica x Mentha spicata): OMT4, Flavonoid 4'-O-methyltransferase 4 (Q6VMV8; physiological direction left-to-right; experimental; PMID:14697269)

Literature: PMID:14697269

These participants make up RHEA:74183: taxifolin + S-adenosyl-L-methionine = taxifolin 4'-methyl ether + S-adenosyl-L-homocysteine + H(+)
